# Scopolamine Predicted Metabolism Pathway (PW176500)

Organism: Homo sapiens
Category: Metabolic

## Description
Metabolites of Scopolamine are predicted with biotransformer.

## Proteins
Cytochrome P450 3A4 (CYP3A4, P08684)

## Compounds and other labels in the diagram
Liver; Scopolamine

## References
PMID 35536252